Caption: The axoneme stems from the mother centriole-derived basal body, anchored to the cell membrane via its distal appendages (subsequently called transition fibers). Transition fibers, connected both to microtubules and surrounding plasma membrane, contribute to formation of transition zone, which serves as a gate controlling sorting of molecules transported in the cilium. Depositioning of membrane to the mother centriole and formation of ciliary vesicle and subsequently ciliary shaft is coordinated by interactions of Rab11/Rabin8/Rab8 pathway, BBSome (Bardet-Biedl syndrome) protein complex, and components of distal appendages. The ciliary cargo is transported along the axoneme loaded on IFT particles, which are moved by action of molecular motors. Specifically, kinesin-2 family motors mediate anterograde transport along the microtubules towards the tip of the cilium, while cytoplasmic dynein-2 mediates retrograde movement of intraflagellar transport complexes from the tip to the ciliary base.
Paper: The connections of Wnt pathway components with cell cycle and centrosome: side effects or a hidden logic?. Vítĕzslav Bryja, et al. Crit Rev Biochem Mol Biol. 2017 Dec;52(6):614-637. PMC6047740, F4
Pathway figure: The connections of Wnt pathway components with cell cycle and centrosome: side effects or a hidden logic?
